One subsystem of iJO1366, a genome-scale metabolic model of Escherichia coli str. K-12 substr. MG1655: 22 reactions and 24 genes.

- L-Alanine + ATP + TRNA(Ala) -> L-Alanyl-tRNA(Ala) + AMP + Diphosphate in the cytosol. Alanyl-tRNA synthetase (EC 6.1.1.7), encoded by alaS.
- L-Asparagine + ATP + TRNA Asn -> AMP + L-Asparaginyl-tRNA(Asn) + Diphosphate in the cytosol. Asparaginyl-tRNA synthetase (EC 6.1.1.22), encoded by asnS.
- L-Aspartate + ATP + TRNA(Asp) -> AMP + L-Aspartyl-tRNA(Asp) + Diphosphate in the cytosol. Aspartyl-tRNA synthetase (EC 6.1.1.12, 6.1.1.23), encoded by aspS.
- ATP + L-Cysteine + TRNA(Cys) -> AMP + L-Cysteinyl-tRNA(Cys) + Diphosphate in the cytosol. Cysteinyl-tRNA synthetase (EC 6.1.1.16, 6.1.1.15), encoded by cysS.
- L-Arginine + ATP + TRNA(Arg) -> AMP + L-Arginyl-tRNA(Arg) + Diphosphate in the cytosol. Arginyl-tRNA synthetase (EC 6.1.1.19), encoded by argS.
- ATP + L-Glutamine + TRNA(Gln) -> AMP + L-Glutaminyl-tRNA(Gln) + Diphosphate in the cytosol. Glutaminyl-tRNA synthetase (EC 6.1.1.18), encoded by glnS.
- ATP + Glycine + TRNA(Gly) -> AMP + Glycyl-tRNA(Gly) + Diphosphate in the cytosol. Glycyl-tRNA synthetase (EC 6.1.1.14), encoded by glyS and glyQ.
- ATP + L-Histidine + TRNA(His) -> AMP + L-Histidyl-tRNA(His) + Diphosphate in the cytosol. Histidyl-tRNA synthetase (EC 6.1.1.21), encoded by hisS.
- ATP + L-Isoleucine + TRNA(Ile) -> AMP + L-Isoleucyl-tRNA(Ile) + Diphosphate in the cytosol. Isoleucyl-tRNA synthetase (EC 6.1.1.5), encoded by ileS.
- ATP + L-Leucine + TRNA(Leu) -> AMP + L-Leucyl-tRNA(Leu) + Diphosphate in the cytosol. Leucyl-tRNA synthetase (EC 6.1.1.4), encoded by leuS.
- ATP + L-Methionine + TRNA(Met) -> AMP + L-Methionyl-tRNA (Met) + Diphosphate in the cytosol. Methionyl-tRNA synthetase (EC 6.1.1.10), encoded by metG.
- 10-Formyltetrahydrofolate + L-Methionyl-tRNA (Met) -> N-Formylmethionyl-tRNA + H+ + 5,6,7,8-Tetrahydrofolate in the cytosol. Methionyl-tRNA formyltransferase (EC 2.1.2.9), encoded by fmt.
- ATP + L-Lysine + TRNA(Lys) -> AMP + L-Lysine-tRNA (Lys) + Diphosphate in the cytosol. Lysyl-tRNA synthetase (EC 6.1.1.6), encoded by lysU or lysS.
- ATP + L-Phenylalanine + TRNA(Phe) -> AMP + L-Phenylalanyl-tRNA(Phe) + Diphosphate in the cytosol. Phenylalanyl-tRNA synthetase (EC 6.1.1.20), encoded by pheT and pheS.
- ATP + L-Proline + TRNA(Pro) -> AMP + Diphosphate + L-Prolyl-tRNA(Pro) in the cytosol. Prolyl-tRNA synthetase (EC 6.1.1.15), encoded by proS.
- ATP + L-Serine + TRNA(Ser) -> AMP + Diphosphate + L-Seryl-tRNA(Ser) in the cytosol. Seryl-tRNA synthetase (EC 6.1.1.11), encoded by serS.
- ATP + L-Serine + TRNA(SeCys) -> AMP + Diphosphate + L-Seryl-tRNA(Sec) in the cytosol. Seryl-tRNA synthetase (selenocystein) (EC 6.1.1.11), encoded by serS.
- Selenophosphate + L-Seryl-tRNA(Sec) -> H+ + Phosphate + L-Selenocysteinyl-tRNA(Sec) in the cytosol. Selenocysteine synthase (EC 2.9.1.1), encoded by selA.
- ATP + L-Threonine + TRNA(Thr) -> AMP + Diphosphate + L-Threonyl-tRNA(Thr) in the cytosol. Threonyl-tRNA synthetase (EC 6.1.1.3), encoded by thrS.
- ATP + TRNA(Trp) + L-Tryptophan -> AMP + Diphosphate + L-Tryptophanyl-tRNA(Trp) in the cytosol. Tryptophanyl-tRNA synthetase (EC 6.1.1.2), encoded by trpS.
- ATP + TRNA(Tyr) + L-Tyrosine -> AMP + Diphosphate + L-Tyrosyl-tRNA(Tyr) in the cytosol. Tyrosyl-tRNA synthetase (EC 6.1.1.1), encoded by tyrS.
- ATP + TRNA(Val) + L-Valine -> AMP + Diphosphate + L-Valyl-tRNA(Val) in the cytosol. Valyl-tRNA synthetase (EC 6.1.1.9), encoded by valS.

Subsystem: tRNA Charging